C12orf57
Organism: Homo sapiens
Identifier: Q99622
Protein name: Protein C10

Regulation collected from pathway and interaction resources:
1. STAT6 (Signal transducer and activator of transcription 6) regulates transcription of C12orf57 [PAZAR; PMID 21828071]

Intercellular roles and location: intracellular